Organism: Escherichia coli K-12 MG1655
Source: RegulonDB 14.5
Regulator type: transcription factor
Targets: 9 genes (6 activated, 1 repressed, 2 both)
Site symmetry: inverted-repeat
Sequences: binding site in capitals, flanks in lower case

Regulated transcription units and genes:
- mreB (promoter mreBp1, sigma70): mreB, dynamic cytoskeletal protein MreB
    repressor when bound to phosphate, site gcttgtctgcTCGCCAGAttgttgcagc at -191.5 from the transcription start; strong evidence (binding of purified proteins; gene expression analysis). PMID 19111750, 32535996
- csgA (promoter csgAp, sigma70): csgA, curlin
    activator when bound to phosphate; weak evidence (gene expression analysis). PMID 32566535
- csgDEFG (promoter csgDp3, sigma38): csgD, DNA-binding transcriptional dual regulator CsgD; csgE, curli assembly component CsgE; csgF, curli assembly component CsgF; csgG, curli secretion channel
    activator when bound to phosphate; weak evidence (gene expression analysis). PMID 32566535
- fimH: fimH, type 1 fimbriae D-mannose specific adhesin
    activator when bound to phosphate; weak evidence (gene expression analysis). PMID 32566535
- ampC (promoter ampCp, sigma70): ampC, β-lactamase
    activator when bound to phosphate; weak evidence (gene expression analysis; inferred from mutant phenotype). PMID 12354237
    repressor when bound to phosphate; weak evidence (gene expression analysis; inferred from mutant phenotype). PMID 12354237
- dacC (promoter dacCp, sigma70): dacC, D-alanyl-D-alanine carboxypeptidase DacC
    activator when bound to phosphate; weak evidence (gene expression analysis; inferred from mutant phenotype). PMID 12354237, 21464593
    repressor when bound to phosphate; weak evidence (gene expression analysis; inferred from mutant phenotype). PMID 12354237, 21464593

Regulon: BolA regulon
The heterodimeric Grx4-BolA complex can bind an intact [2Fe-2S] cluster and transfer it to the model acceptor protein ferredoxin, although much less efficiently than the Grx4 homodimer .
Encoded by: bolA
Also called: BolA
Active forms: BolA-phosphate
Effectors bound in the interactions listed: phosphate
